FYN: pathway-derived functional interactions
Reactome functional interaction network. Organism: Homo sapiens.

FYN acts on [activation, catalysis, same complex, shared input] CDC42, GAB2, PLCG1, RAC1, VAV1, VAV2.
FYN acts on [activation, catalysis] CTNNB1, MAPK11, MAPK14, RRAS, SNCA.
FYN acts on [activation, inhibition] GNAI2.
FYN acts on [activation, same complex, same reaction, shared input] DCC, EPHA3, EPHA4.
FYN acts on [activation, same complex, shared input] ARHGEF7, BCAR1, CBL, GIT2, GRIN2B, NCK1, NCK2, NGEF, PAK1, PIK3CA, PIK3R1, PXN, STAT3.
FYN acts on [activation, same reaction] EFNA1, EPHA1, EPHA2.
FYN acts on [activation] ABL1, ACTN1, AFDN, AGAP2, BMX, CDH1, CTNNA1, CTNND1, DAPP1, DOK1, EGF, EGFR, FYB1, JUP, PLD2, PRKCD, RAPGEF1, TRPV6.
FYN acts on [catalysis, same complex, same reaction, shared input] CD247, CD3G.
FYN acts on [catalysis, same complex, shared input] B2M, BTK, CD28, CD80, CD86, CDK5, CDK5R1, CRMP1, CTLA4, DAB1, DPYSL2, DPYSL3, DPYSL4, DPYSL5, FCER1G, GIT1, GRAP2, GRB2, HLA-E, KDR, KLRC2, KLRD1, KLRK1, PLCG2, RELN, SHC1, SOS1, SYK, TREM2, TYROBP, VAV3, VLDLR.
FYN acts on [catalysis, same complex] LAT.
FYN acts on [catalysis, shared input] RPS27A, UBA52, UBB, UBC.
FYN acts on [catalysis] CDH5, CLEC4E, CLEC6A, FCGR1A, FCGR2A, FCGR3A, FLT4, HRAS, IGHG1, IGHG2, IGHG3, IGHG4, KRAS, LAT2, LCP2, LIMK1, MAPK12, MAPK13, MYL12A, NRAS, PECAM1, RAF1, SH3KBP1, V1-11, V1-13, V1-16, V1-20, V1-3, V1-5, V1-7, V1-9, V2-11, V2-15, V2-17, V2-19, V2-8, V3-2, V3-3, V3-4, V4-1, V4-2, V4-6, V5-1, V5-4, V5-6.
FYN acts on and is acted on by [activation, catalysis, same complex, same reaction, shared input] PTK2.
FYN acts on and is acted on by [activation, catalysis] RHOA.
FYN acts on and is acted on by [activation, same complex, same reaction, shared input] NTN1.
FYN acts on and is acted on by [activation, same complex, shared input] EFNB1, EPHB1, EPHB2.
FYN acts on and is acted on by [activation] NPHS2.
FYN acts on and is acted on by [catalysis, same reaction, shared input] LCK.
FYN acts on and is inhibited (-) by [activation, inhibition, same complex, shared input] PTPN11.
FYN acts on and is inhibited (-) by [activation, inhibition] GNAI1, GNAI3, GNAO1, GNAZ, RGS1.
FYN acts on and is inhibited (-) by [catalysis, inhibition] CD79A, CD79B, IGHD, IGHM, IGHV, IGHV1-2, IGHV1-46, IGHV1-69, IGHV2-5, IGHV2-70, IGHV3-11, IGHV3-13, IGHV3-23, IGHV3-30, IGHV3-33, IGHV3-48, IGHV3-53, IGHV3-7, IGHV3-9, IGHV4-34, IGHV4-39, IGHV4-59, IGHV7-81, IGKC, IGKV1-12, IGKV1-16, IGKV1-17, IGKV1-33, IGKV1-39, IGKV1-5, IGKV1D-12, IGKV1D-16, IGKV2-29, IGKV2-30, IGKV2D-28, IGKV2D-30, IGKV2D-40, IGKV3-11, IGKV3-15, IGKV3-20, IGKV3D-20, IGKV4-1, IGKV5-2, IGLC1, IGLC2, IGLC3, IGLC6, IGLC7, IGLV, IGLV1-40, IGLV1-44, IGLV1-47, IGLV1-51, IGLV2-11, IGLV2-14, IGLV2-23, IGLV2-8, IGLV3-1, IGLV3-19, IGLV3-21, IGLV3-25, IGLV3-27, IGLV6-57, IGLV7-43.
FYN inhibits (-) [inhibition] ARRB2.
FYN is acted on by [activation, inhibition, same complex, shared input] KIRREL1, NPHS1.
FYN is acted on by [activation, same complex, same reaction, shared input] PDGFB, PDGFRB.
FYN is acted on by [activation, same complex, shared input] EFNA5, EPHA5.
FYN is acted on by [activation] ANGPT2, CASR, CRIPTO, CSK, GPC1, IL1RAP, IL1RL1, IL33, IRAK1, IRAK4, MYD88, PAG1, PTK2B, PTPN13, PTPRC, S1PR1, TEK, TRAF6, UNC5B.
FYN is acted on by [catalysis, same complex, same reaction, shared input] SRC.
FYN is acted on by [catalysis, same complex, shared input] FES, ITGAV, ITGB5, LYN, PTPRA, YES1.
FYN is acted on by [catalysis, same complex] CAV1, COL10A1, COL11A1, COL11A2, COL12A1, COL13A1, COL14A1, COL15A1, COL16A1, COL17A1, COL1A1, COL1A2, COL20A1, COL27A1, COL2A1, COL3A1, COL4A1, COL4A2, COL4A3, COL4A4, COL4A5, COL4A6, COL5A1, COL5A2, COL5A3, COL6A1, COL6A2, COL6A3, COL8A1, COL8A2, COL9A1, COL9A2, COL9A3, DMBT1, FN1, ITGA1, ITGA10, ITGA11, ITGA2, ITGA2B, ITGA3, ITGA4, ITGA5, ITGA6, ITGA7, ITGA8, ITGA9, ITGAD, ITGAE, ITGAL, ITGAM, ITGAX, ITGB1, ITGB2, ITGB4, ITGB6, ITGB7, ITGB8, ITGBL1, LAMA1, LAMA2, LAMA3, LAMA4, LAMA5, LAMB1, LAMB2, LAMB3, LAMB4, LAMC1, LAMC2, LAMC3, NTN4.
FYN is acted on by [catalysis] GSK3B.
FYN is acted on by [expression control] EP300, SPI1.
FYN is functionally linked, without direction, to [activation, inhibition] PTPN6.
FYN is functionally linked, without direction, to [same complex, same reaction, shared input] CD3D, CD3E, CD4, HLA-DRA, HLA-DRB1, JAK2, TRAV3, TRB.
FYN is functionally linked, without direction, to [same complex, same reaction] ZAP70.
FYN is functionally linked, without direction, to [same complex, shared input] ABLIM1, ABLIM2, ABLIM3, ARHGAP35, ARHGEF2, BDNF, CAPN2, CD2AP, CD8A, CD8B, CRK, CSF1, CSF1R, DOCK1, DOCK3, EFNB2, EFNB3, ELMO1, EPHA6, EPHA7, EPHB3, EPHB4, EPHB6, ERBB4, FARP2, FCER1A, FLT3, FLT3LG, GAB3, GP6, GRB7, GRIN1, GRIN2A, HCK, HLA-A, IGHE, IL2, IL2RG, IL34, INPP5D, INPPL1, ITK, JAK3, KIT, KITLG, LRP8, MAP2K7, MAP3K11, MAPK1, MAPK8, MAPK8IP1, MAPK8IP3, MS4A2, NCAM1, NRG1, NRP1, NTRK2, PAK2, PAK3, PIK3CB, PIK3CD, PIK3CG, PIK3R2, PIK3R5, PIK3R6, PTPN21, RASA1, RND1, SDC3, SEMA3A, SH2B2, SH3GL1, SPTA1, SPTAN1, SPTB, SPTBN1, SPTBN2, SPTBN4, SPTBN5, STAT1, STAT5A, STAT5B, THOC5, TIAM1, TRIO, UNC5C, VCL, VEGFA, WASL.
FYN is functionally linked, without direction, to [same complex] BLNK, CTTN, IL2RB, JAK1, PLXNA1, PLXNA2, PLXNA3, PLXNA4.
FYN is functionally linked, without direction, to [same reaction] CXCL12, CXCR4, GNB1, GNG2.
FYN is inhibited by (-) [inhibition] CD22, MPIG6B, SLA.